SSTR1: pathway-derived functional interactions
Reactome functional interaction network. Organism: Homo sapiens.

SSTR1 is acted on by [catalysis] GRK1, GRK2, GRK3, GRK4, GRK5, GRK6, GRK7.
SSTR1 is functionally linked, without direction, to [same complex, shared input] ARRB1, ARRB2, CORT, GNAI1, GNAI2, GNAI3, GNAO1, GNAT3, GNB1, GNG10, GNG12, GNG13, GNG2, GNG3, GNG4, GNG5, GNG7, GNG8, GNGT1, GNGT2, SST.
SSTR1 is inhibited by (-) [inhibition] GPSM1, GPSM3.